Reaction: NADH + Unknown = (2S,3S)-1,4-Dimethoxy-2,3-butanediol + NAD(+)
Not balanced or not checked.

The same reaction in each source database:
- SABIO-RK: NAD+ + (2S,3S)-1,4-Dimethoxy-2,3-butanediol = Unknown + NADH + H+

Names: L-iditol 2-dehydrogenase
EC numbers: 1.1.1.14 (L-iditol 2-dehydrogenase)
Source identifiers: SABIO-RK 14892
MetaNetX MNXR172699
